Receptor: Gpr3
Organism: Mus musculus
Protein name: G protein-coupled receptor 3

Ligands in cell-cell communication lists:
- App (Amyloid-beta precursor protein): listed by CellTalkDB; PMID 24069330
- Sphingosine 1-phosphate: listed by MEBOCOST; metabolite receptor